Automatic matches of the figure's words to Homo sapiens gene names (unchecked): BAX, ASL, MTOR

Caption: Arginine deiminase (ADI) hydrolyzes arginine into citrulline. To replenish arginine, cells utilize a two-step synthetic pathway involving argininosuccinate synthetase (ASS) and argininosuccinate lyase (ASL). Prostate cancers deficient in either ASL or ASS will not be able to synthesize the necessary amount of arginine de novo. At this point, arginine deficiency can activate several different cellular metabolic pathways. Pathway A, AMPK is activated and mTOR is subsequently inhibited. This will promote autophagy. Pathway B, Bcl-2 is inhibited, freeing Beclin 1 to stimulate autophagy. Pathway C, Bcl-2 is once again inhibited, but in this case freeing Bak/Bax to activate apoptosis. Note: A longer duration of treatment ultimately promotes cell death – mediated by either apoptosis or pro-longed autophagy.Modified from [,]
Paper: Autophagy as a Modulator and Target in Prostate Cancer. Jason M. Farrow, et al. Nat Rev Urol. ;11(9):508-516. PMC4415606, F4
Pathway figure: Arginine deiminase (ADI) hydrolyzes arginine into citrulline
